Dipeptide transport system permease protein dppC (dppC, PA4504)

Organism: Pseudomonas aeruginosa PAO1
Location: Cell inner membrane; Multi-pass membrane protein
General function: Involved in transporter activity
Specific function: Part of the binding-protein-dependent transport system for dipeptides; probably responsible for the translocation of the substrate across the membrane

Reactions:
Homocarnosine + Adenosine triphosphate + Water => Homocarnosine + Adenosine diphosphate + Phosphate + Hydrogen ion + ADP

Metabolites:
Adenosine triphosphate; ADP; Cysteinylglycine; D-Alanyl-D-alanine; Homocarnosine; Hydrogen ion; L-Ala-D-Glu-meso-A2pm; L-Cystathionine; L-Prolinylglycine; Phosphate; Water

Gene Ontology:
Component: cell part; membrane
Function: transporter activity
Process: establishment of localization; transport